Relations of Homo sapiens AXIN1 in PhosphoSitePlus, through Pathway Commons

AXIN1 has its phosphorylation controlled by CDK5 [PMID 20363803, 21940452, 23312004, 23749302, 24275569, 24719451].